Curated lipid reactions of one Homo sapiens enzyme (SwissLipids):

1. 1 17beta-estradiol + 1 UDP-alpha-D-glucuronate => 1 H+ + 1 UDP + 1 17beta-estradiol 3-O-(beta-D-glucuronate) (RHEA:52461)
2. 1 UDP-alpha-D-glucuronate + 1 17alpha-estradiol => 1 H+ + 1 17alpha-estradiol 3-O-(beta-D-glucuronate) + 1 UDP (RHEA:52869)
3. 1 UDP-alpha-D-glucuronate + 1 17beta-estradiol => 1 UDP + 1 17beta-estradiol 17-O-(beta-D-glucuronate) + 1 H+ (RHEA:52465)
4. 1 chenodeoxycholate + 1 UDP-alpha-D-glucuronate => 1 UDP + 1 chenodeoxycholoyl-24-O-(beta-D-glucuronate) (RHEA:52941)
5. 1 UDP-alpha-D-glucuronate + 1 deoxycholate => 1 UDP + 1 deoxycholoyl-24-O-(beta-D-glucuronate) (RHEA:52949)
6. 1 UDP-alpha-D-glucuronate + 1 lithocholate => 1 lithocholoyl-24-O-(beta-D-glucuronate) + 1 UDP (RHEA:52953)
7. 1 hyodeoxycholate + 1 UDP-alpha-D-glucuronate => 1 UDP + 1 hyodeoxycholoyl-24-O-(beta-D-glucuronate) (RHEA:52957)
8. 1 UDP-alpha-D-glucuronate + 1 hyocholate => 1 UDP + 1 hyocholoyl-24-O-(beta-D-glucuronate) (RHEA:52961)
9. 1 UDP-alpha-D-glucuronate + 1 2-hydroxy-17beta-estradiol => 1 H+ + 1 2-hydroxy-17beta-estradiol 3-O-(beta-D-glucuronate) + 1 UDP (RHEA:53005)
10. 1 UDP-alpha-D-glucuronate + 1 2-methoxy-17beta-estradiol => 1 2-methoxy-17beta-estradiol 3-O-(beta-D-glucuronate) + 1 H+ + 1 UDP (RHEA:53073)
11. 1 UDP-alpha-D-glucuronate + 1 Calcidiol => 1 UDP + 1 H+ + 1 calcidiol 25-O-(beta-D-glucuronide) (RHEA:55841)

Together, these records describe UGT1A3 (UDP-glucuronosyltransferase 1A3, P35503), Homo sapiens.